RHEA:72807: L-histidine(out) = L-histidine(in)

Left side:
- L-histidine [L-histidine zwitterion] (outside): CHEBI:57595; formula C6H9N3O2, charge 0; SMILES [NH3+][C@@H](Cc1c[nH]cn1)C(=O)[O-]
Right side:
- L-histidine [L-histidine zwitterion] (inside): CHEBI:57595; formula C6H9N3O2, charge 0; SMILES [NH3+][C@@H](Cc1c[nH]cn1)C(=O)[O-]
Reaction SMILES (left to right): [NH3+][C@@H](CC1=CNC=N1)C(=O)[O-]>>[NH3+][C@@H](CC1=CNC=N1)C(=O)[O-]
Status: approved, transport across a membrane, chemically balanced.
Cross-references: Reactome R-HSA-352191.4; Reactome R-HSA-352232.6; Reactome R-HSA-8932851.2; Reactome R-HSA-8959781.3

Enzymes curated in Swiss-Prot (11 proteins, 8 organisms):
- Arabidopsis thaliana (Mouse-ear cress): CAT1, Cationic amino acid transporter 1 (Q84MA5; physiological direction left-to-right; curator inference; PMID:8618839); CAT4, Cationic amino acid transporter 4, vacuolar (Q8W4K3; physiological direction left-to-right; experimental; PMID:27872244)
- Homo sapiens (Human): SLC38A8, Solute carrier family 38 member 8 (A6NNN8; by similarity); SLC25A29, Mitochondrial basic amino acids transporter (Q8N8R3; experimental; PMID:24652292)
- Mus musculus (Mouse): Slc38a8, Solute carrier family 38 member 8 (Q5HZH7; experimental; PMID:25451601); Slc25a29, Mitochondrial basic amino acids transporter (Q8BL03; by similarity)
- Plasmodium falciparum: CRT, Chloroquine resistance transporter (Q9N623; experimental; PMID:25733858)
- Plasmodium falciparum (isolate 3D7): CRT, Chloroquine resistance transporter (Q8IBZ9; experimental; PMID:25733858)
- Plasmodium falciparum (isolate 7G8): CRT, Chloroquine resistance transporter (W7FI62; experimental; PMID:25733858)
- Bos taurus (Bovine): SLC25A29, Mitochondrial basic amino acids transporter (Q08DK7; by similarity)
- Rattus norvegicus (Rat): Slc25a29, Mitochondrial basic amino acids transporter (Q5HZE0; by similarity)

Literature: PMID:24652292
